A KEGG ortholog group

This ortholog is solute carrier family 35, member F6.
KEGG ortholog K28432
Symbol: SLC35F6

Genes in model organisms:
Homo sapiens (human): SLC35F6
Drosophila melanogaster (fruit fly): Tango9
Rattus norvegicus (rat): Slc35f6
